# TH (tyrosine hydroxylase)

Organism: Homo sapiens
Source: PhosphoSitePlus regulatory sites

Modified sites with a known effect (9):
- S19 phosphorylation: KGFRRAVsELDAKQA | domain TOH_N | function: molecular association, regulation; protein conformation; enzymatic activity, induced | protein binding: 14-3-3 zeta (induced); 14-3-3 gamma (induced) | PMID 16626642; 24055376; 34031189
- S31 phosphorylation: KQAEAIMsPRFIGRR | domain TOH_N | function: molecular association, regulation; intracellular localization; enzymatic activity, induced; phosphorylation | protein binding: SLC18A2 (induced); SNCA (induced) | note: absence of S31 and S40 in an alternative spliced variant lacking exon 3 that has reduced enzymatic activity in vitro | PMID 19833152; 28637871; 7901013; 9920892
- S35 phosphorylation: AIMVRGQsPRFIGRR | domain TOH_N | function: enzymatic activity, induced | PMID 7901013
- S40 phosphorylation: RFIGRRQsLIEDARK | domain TOH_N | function: enzymatic activity, induced | note: absence of S31 and S40 in an alternative spliced variant lacking exon 3 that has reduced enzymatic activity in vitro | PMID 12421349; 33456492; 7901013; 9920892
- S44 phosphorylation: RFIGRRQsLIEDARK | domain TOH_N | function: enzymatic activity, induced | PMID 7901013
- S58 phosphorylation: SYTPTPRsPRFIGRR | domain TOH_N | function: enzymatic activity, induced | PMID 7901013
- S62 phosphorylation: SYTPTPRsPRFIGRR | domain TOH_N | function: enzymatic activity, induced | PMID 7901013
- S67 phosphorylation: RFIGRRQsLIEDARK | domain TOH_N | function: enzymatic activity, induced | PMID 7901013
- S71 phosphorylation: RFIGRRQsLIEDARK | domain TOH_N | function: enzymatic activity, induced | PMID 7901013

Protein type: Amino Acid Metabolism - tyrosine; EC 1.14.16.2; Endoplasmic reticulum; Mitochondrial; Oxidoreductase; Vesicle
UniProt: P07101-2
